Myofiber necroptosis promotes muscle stem cell proliferation via releasing Tenascin-C during regeneration
Myofiber necroptosis promotes muscle stem cell proliferation via releasing Tenascin-C during regeneration. Shen’ao Zhou, et al. Cell Res. 2020 Dec;30(12):1063-1077. PMC7784988, F6

Myofibers commit necroptosis after muscle injury. The necroptotic myofibers express TNC and release it to the MuSC microenvironment following membrane disruption. TNC functions as an EGF mimic through its N-terminus assembly domain combining with EGF-like domain to activate EGFR signaling pathway in MuSCs and promote their proliferation.

Text mining of the figure suggests these Homo sapiens genes: TNC, EGFR, EGF
Text mining of the figure suggests these Mus musculus genes: Tnc, Egfr, ras, Egf
